SB 22489G
Cavia porcellus, Comparative Toxicogenomics Database, MeSH C108518

SB 22489G binds to protein:
- HTR1B (PMID 11888550)
